Organism: Homo sapiens

Regulation collected from pathway and interaction resources:
- [this gene product] ([this gene product]) acts on [this gene product] [Baccin2019, CellChatDB, Cellinker, HINT, Lit-BM-17; PMID 32589946, 21982860, 32710982]
- LSAMP (Limbic system-associated membrane protein) acts on [this gene product] [Cellinker, Lit-BM-17; PMID 32589946, 21982860]
- NTM (Neurotrimin) acts on [this gene product] [Cellinker, Lit-BM-17; PMID 32589946, 21982860]
- ATP1B1 (Sodium/potassium-transporting ATPase subunit beta-1) acts on [this gene product] [Cellinker; PMID 32958118]
- BTN1A1 (Butyrophilin subfamily 1 member A1) acts on [this gene product] [Cellinker, Wojtowicz2020; PMID 32822567]
- FGFR2 (Fibroblast growth factor receptor 2) acts on [this gene product] [Cellinker; PMID 30059965]
- KIR2DS3 (Killer cell immunoglobulin-like receptor 2DS3) acts on [this gene product] [Cellinker; PMID 32589946]
- LIFR (Leukemia inhibitory factor receptor) acts on [this gene product] [Cellinker; PMID 30651602]
- OPCML (Opioid-binding protein/cell adhesion molecule) acts on [this gene product] [Cellinker, Wojtowicz2020; PMID 32822567]
- TNFRSF17 (Tumor necrosis factor receptor superfamily member 17) acts on [this gene product] [Cellinker; PMID 32589946]
- AR (Androgen receptor) regulates transcription of [this gene product] [HTRIdb; PMID 20610535]
- E2F4 (Transcription factor E2F4) regulates transcription of [this gene product] [HTRIdb; PMID 17531812]
- FOXP3 (Forkhead box protein P3) regulates transcription of [this gene product] [HTRIdb; PMID 20554955]
- Binding partners, no direction known: NPC2 [IntAct, Lit-BM-17; PMID 27940359]

Intercellular roles and location: adhesion, cell adhesion, cell surface, cell surface ligand, extracellular, intracellular, peripheral, plasma membrane, plasma membrane peripheral, plasma membrane transmembrane, receptor, transmembrane, transmembrane predicted

Target: NEGR1
Identifier: Q7Z3B1
Protein name: Neuronal growth regulator 1